Exchange in Clostridioides difficile 630
Subsystem of Larocque2014 - Metabolic reconstruction of Clostridium difficile pathogenic strain 630 (iMLTC806cdf) (BioModels MODEL1409240004), a genome-scale metabolic model of Clostridioides difficile 630. It holds 61 reactions.

Boundary reactions, boundary, leaves the system: Ca2+; L-tyrosine; chorismate; L-phenylalanine; D-fructose; L-serine; L-cysteine; adenosine; deoxycytidine; mannitol; D-Tagaturonate; K+; sulfite; choline; uridine; uracil; beta-D-glucose; nicotinate; L-arginine; UDP-N-acetylglucosamine-enolpyruvate; hypoxanthine; L-methionine; thiamin; L-proline; L-aspartate; riboflavin; bicarbonate; H+; L-valine; 4-aminobenzoate; thymidine; (R)-pantothenate; deoxyadenosine; sn-glycerol-3-phosphate; Na+; glycine; H2O; pyridoxine; L-leucine; L-isoleucine; Co2+; Zn2+; phosphate; L-glutamate; L-glutamine; L-asparagine; L-threonine; L-tryptophan; ammonia; CO2; L-alanine; D-ribose; H2; L-histidine; biotin; Mg2+; L-lysine; inosine; cob(I)alamin; nicotinamide.

Boundary reactions, cytosol, leaves the system: Biomass.